PhnR regulon
Aeromonas hydrophila subsp. hydrophila ATCC 7966, RegPrecise 3

Biological process: Phosphonate utilization; 2-aminoethylphosphonate utilization
Regulator family: GntR/Others
Regulator locus tag: AHA_1937
Regulog: PhnR - Psychromonadaceae/Aeromonadales
Regulator type: Transcription factor
Regulation mode: repressor
Size: 7 genes in 4 operons
Method: comparative genomics reconstruction; positions are relative to the first gene's start codon

Regulated operons:
- phnW-COG0160-phnX. Sites: ACGTTGGTAGATACCAGTAT at -166 (score 4.2); ATTCTGGTATATACCAAAAG at -30 (score 6.4). Genes: phnW (AHA_1938): 2-aminoethylphosphonate:pyruvate aminotransferase (EC 2.6.1.37); COG0160 (AHA_1939): 4-aminobutyrate aminotransferase and related aminotransferases; phnX (AHA_1940): Phosphonoacetaldehyde hydrolase (EC 3.11.1.1).
- phnT-phnU. Site: AAACTGGTATATACCAAATC at -36 (score 6.1). Genes: phnT (AHA_1935): 2-aminoethylphosphonate ABC transporter, ATP-binding protein (TC 3.A.1.9.1); phnU (AHA_1934): 2-aminoethylphosphonate ABC transporter, permease protein I (TC 3.A.1.9..
- phnS. Site: AATCTGGTTTATACCAAGCC at -39 (score 5.6). Genes: phnS (AHA_1936): 2-aminoethylphosphonate ABC transporter, periplasmic binding component (TC 3.A.1.9.1).
- phnR. Site: CTTTTGGTATATACCAGAAT at -18 (score 6). Genes: phnR (AHA_1937): 2-aminoethylphosphonate uptake and metabolism regulator, GntR family.
